Candidate Homo sapiens genes, from OCR of the figure and alias matching: SLC38A1, SLC1A5, ADA, GLS2, GC, GPX4, NCOA4, TFRC

Caption: Ferroptosis is characterized by iron-dependent lipid peroxidation. Under normal conditions, glutathione synthesis axis, consisted of system Xc−-/γ-GCS-GS/GPX4, counteracts lipid peroxidation and thus prevents ferroptosis. Ferroptosis inducers inhibit the system Xc−-/γ-GCS-GS/GPX4 axis, leading to accumulation of lipid ROS (which is generated by the ACSL4/LPCTA3/LOX lipid peroxidation pathway). Transferrin receptor-mediated iron transportation and NCOA4-mediated ferritinophagy promote ferroptosis by sustaining cellular iron availability. Glutamine metabolic pathway, glutaminolysis, plays crucial roles in the death process. Glutaminolysis may contribute to lipid peroxidation by providing precursors towards fatty acid or lipid synthesis.Abbreviations: AA/AdA, arachidonic acid or adrenic acid; AA/AdA-CoAA, arachidonic acid or adrenic acid Coenzyme A; AA/AdA-PE, arachidonic acid or adrenic acid-phosphatidyl-ethanolamine; ACSL4, acyl-CoA synthetase long-chain family member 4; Cys, L-cysteine; γ-GC, gamma-glutamylcysteine; γ-GCS, γ- glutamylcysteine synthetase; GPX4, glutathione peroxidase 4; Gln, L-glutamine; GLS2, glutaminase 2; GS, Glutathione synthetase; GSH, reduced glutathione; GSSG, di-glutathione; Glu, L-glutamate; I/R Induced Organ Damage, ischemia/reperfusion induced organ damage; α-KG, α-ketoglutarate; LPCAT3, lysophosphatidylcholine acyltransferase 3; LOX, lipoxygenase; NCOA4, nuclear receptor coactivator 4; PE, phosphatidyl-ethanolamine; lipid ROS, lipid reactive oxygen species; TA, transaminases; TCA, tricarboxylic acid cycle; TFRC, transferrin receptor.
Paper: To Eat or Not to Eat – The Metabolic Flavor of Ferroptosis. Minghui Gao, et al. Curr Opin Cell Biol. ;51:58-64. PMC5949249, Figure 1
Pathway figure: To Eat or Not to Eat – The Metabolic Flavor of Ferroptosis
